MNXR109635: R05499

Reaction: trichloroethene (MNXM1198) + chloride (MNXM735978) = tetrachloroethene (MNXM3102)
Not balanced or not checked.
Compounds:
- trichloroethene (MNXM1198; chebi:16602), C2HCl3, charge 0, SMILES ClC=C(Cl)Cl
- chloride (MNXM735978; chebi:17996), Cl, charge -1, SMILES [Cl-]
- tetrachloroethene (MNXM3102; chebi:17300), C2Cl4, charge 0, SMILES ClC(Cl)=C(Cl)Cl
EC numbers: 1.21.99.5 (tetrachloroethene reductive dehalogenase); 1.97.1.8 (Transferred entry: 1.21.99.5)

The same reaction in each source database:
- KEGG R05499: Tetrachloroethene + 2 H+ <=> Trichloroethene + Hydrochloric acid
- ModelSEED rxn03790 (R05499): H+ + PCE = Cl- + TCE
